Pentostatin
Type: chemical
Organism: Homo sapiens
Identifier: CID:439693

Targets:
- Pentostatin (chemical) down-regulates the activity of ADA by chemical inhibition. PMID 2433905